Curated chemical-gene interactions, Comparative Toxicogenomics Database
Organism: Salmo salar

Effects on cell and tissue processes:
- [Dichlorodiphenyl Dichloroethylene affects lipid metabolic process] which results in increased abundance of the compound, in Hepatocytes, Cells, Cultured (PMID 29148584)

Compound: Phosphorylcholine (MeSH D010767)
